FR-008-III (cpd04091) in ModelSEED biochemistry

formula C59H84N2O18, charge 0, mass 1108.0; SMILES CC1/C=C/C=C/C=C/C=C/C=C/C=CC=CC(OC2O[C@H](C)[C@@H](O)[C@H]([NH3+])[C@@H]2O)CC2OC(O)(CC(O)CC(O)CC(O)CC(=O)CCCC(=O)CC(=O)OC1C(C)CC(C)C(O)CC(=O)c1ccc(N)cc1)CC(O)C2C(=O)[O-]; InChIKey YKSVGLFNJPQDJE-NINSUVFSSA-N

Synonyms: Candicidin D; candicidin; candicidin D; candicidin D1; candicidin III; levorin A2

KEGG C06690; MetaCyc CPD-13108

Formed in:
- H2O [inside] + ATP [inside] + FR-008-III [inside] => ADP [inside] + Phosphate [inside] + H+ [inside] + FR-008-III [outside] (rxn18740, EC 3.6.3.44)
- demycosaminyl-candicidin D + GDP-mycosamine <=> GDP + H+ + FR-008-III (rxn42549)
Consumed in:
- FR-008-III => PABA -CoA (rxn22485)